Caption: Overall view of ABA signaling towards sucrose metabolism and lipid biosynthesis in castor developing seeds. This pathway describes major genes participating in sucrose and lipid metabolic pathways like Glucose-6-phopshate, fructose 1,6 bisphosphate, pyruvate kinase, glycerol-3-phosphate, ACS, GPAT, DGAT positively regulated to exogenous ABA signaling (Additional file : Table S1).
Paper: Transcriptome profiling identifies ABA mediated regulatory changes towards storage filling in developing seeds of castor bean (Ricinus communis L.). Umashankar Chandrasekaran, et al. Cell Biosci. 2014;4:33-33. PMC4109380, F4
Pathway figure: Overall view of ABA signaling towards sucrose metabolism and lipid biosynthesis in castor developing seeds
